Curated chemical-gene interactions, Comparative Toxicogenomics Database (part 2 of 2)
Organism: Homo sapiens

- DuP 697 inhibits the reaction [the compound results in increased activity of PTGS1 protein] (PMID 21163909)
- PTGS1 protein alternative form results in increased metabolism of the compound (PMID 16141368)
- PTGS1 protein results in increased metabolism of the compound (PMID 16141368)
- [PTGS1 protein results in increased metabolism of the compound] which results in increased chemical synthesis of 12-hydroxy-5,8,10-heptadecatrienoic acid (PMID 20933508)
- [PTGS1 protein results in increased metabolism of the compound] which results in increased chemical synthesis of Thromboxane B2 (PMID 20933508)
- Resveratrol inhibits the reaction [the compound results in increased activity of PTGS1 protein] (PMID 19751497)
- SC 560 inhibits the reaction [the compound results in increased activity of PTGS1 protein] (PMID 19751497, 21163909)
- valerylsalicylate inhibits the reaction [the compound results in increased activity of PTGS1 protein] (PMID 19751497)
- the compound inhibits the reaction [5,5-dimethyl-3-(3-fluorophenyl)-4-(4-methylsulfonyl)phenyl-2(5H)-furanone binds to and results in decreased activity of PTGS2 protein] (PMID 9146894)
- the compound inhibits the reaction [Lipopolysaccharides results in increased expression of PTGS2 mRNA] (PMID 15684433)
- [the compound results in increased activity of PTGS2 protein] which results in increased susceptibility to 3,4-Methylenedioxyamphetamine (PMID 21163909)
- [[the compound results in increased activity of PTGS2 protein] which results in increased susceptibility to 3,4-Methylenedioxyamphetamine] which results in increased abundance of 8-Hydroxy-2'-Deoxyguanosine (PMID 21163909)
- [the compound results in increased activity of PTGS2 protein] which results in increased susceptibility to Methamphetamine (PMID 21163909)
- [[the compound results in increased activity of PTGS2 protein] which results in increased susceptibility to Methamphetamine] which results in increased abundance of 8-Hydroxy-2'-Deoxyguanosine (PMID 21163909)
- Aspirin inhibits the reaction [the compound results in increased activity of PTGS2 protein] (PMID 21163909)
- Aspirin inhibits the reaction [[the compound results in increased activity of PTGS2 protein] which results in increased susceptibility to Methamphetamine] (PMID 21163909)
- Dinoprostone promotes the reaction [the compound results in increased expression of PTGS2 mRNA] (PMID 15878913)
- Flurbiprofen inhibits the reaction [the compound results in increased expression of PTGS2 mRNA] (PMID 15878913)
- Ibuprofen inhibits the reaction [PTGS2 protein results in increased metabolism of the compound] (PMID 18297109)
- [lenabasum results in increased expression of PTGS2 mRNA] which results in increased secretion of the compound (PMID 18840450)
- nimesulide inhibits the reaction [PTGS2 protein results in increased metabolism of the compound] (PMID 18297109)
- [PTGS2 co-treated with the compound] results in increased expression of VEGFA (PMID 12821125)
- PTGS2 protein results in increased metabolism of the compound (PMID 18297109)
- the compound promotes the reaction [Quercetin results in decreased phosphorylation of RPS6KB1 protein] (PMID 20551291)
- Aspirin inhibits the reaction [the compound results in increased expression of SELP protein] (PMID 17543677, 18413191)
- Glucose inhibits the reaction [Aspirin inhibits the reaction [the compound results in increased expression of SELP protein]] (PMID 18413191)
- Quercetin inhibits the reaction [the compound results in increased expression of SELP protein] (PMID 23249183)
- Acetylcysteine inhibits the reaction [the compound results in increased expression of SOD2 mRNA] (PMID 12031898)
- Acetylcysteine inhibits the reaction [the compound results in increased expression of SOD2 protein] (PMID 12031898)
- [the compound results in increased abundance of Reactive Oxygen Species] which results in increased expression of SOD2 (PMID 12031898)
- the compound results in increased expression of and results in increased activity of SOD2 protein (PMID 12031898)
- calphostin C inhibits the reaction [the compound results in increased expression of SOD2 mRNA] (PMID 12031898)
- calphostin C inhibits the reaction [the compound results in increased expression of SOD2 protein] (PMID 12031898)
- Dactinomycin inhibits the reaction [the compound results in increased expression of SOD2 mRNA] (PMID 12031898)
- Indomethacin inhibits the reaction [the compound results in increased expression of SOD2 mRNA] (PMID 12031898)
- Indomethacin inhibits the reaction [the compound results in increased expression of SOD2 protein] (PMID 12031898)
- Masoprocol inhibits the reaction [the compound results in increased expression of SOD2 mRNA] (PMID 12031898)
- Masoprocol inhibits the reaction [the compound results in increased expression of SOD2 protein] (PMID 12031898)
- N-(2-cyclohexyloxy-4-nitrophenyl)methanesulfonamide inhibits the reaction [the compound results in increased expression of SOD2 mRNA] (PMID 12031898)
- N-(2-cyclohexyloxy-4-nitrophenyl)methanesulfonamide inhibits the reaction [the compound results in increased expression of SOD2 protein] (PMID 12031898)
- Phenols inhibits the reaction [the compound results in increased expression of SOD2 mRNA] (PMID 12031898)
- pyrrolidine dithiocarbamic acid inhibits the reaction [the compound results in increased expression of SOD2 mRNA] (PMID 12031898)
- pyrrolidine dithiocarbamic acid inhibits the reaction [the compound results in increased expression of SOD2 protein] (PMID 12031898)
- STK11 protein affects the reaction [Resveratrol results in decreased susceptibility to [the compound co-treated with Iron]] (PMID 19620254)
- the compound inhibits the reaction [Lipopolysaccharides results in increased expression of TNF mRNA] (PMID 15684433)
- Butylated Hydroxyanisole inhibits the reaction [TNF protein results in increased secretion of the compound] (PMID 1515551)
- TNF protein results in increased secretion of the compound (PMID 1515551)
- TRPC4 protein affects the reaction [the compound results in increased transport of Calcium] (PMID 11830588)
- UGT1A1 protein results in increased glucuronidation of the compound (PMID 15231852)
- UGT1A10 protein results in increased glucuronidation of the compound (PMID 15231852)
- UGT1A3 protein results in increased glucuronidation of the compound (PMID 15231852)
- UGT1A4 protein results in increased glucuronidation of the compound (PMID 15231852)
- UGT1A9 protein results in increased glucuronidation of the compound (PMID 15231852)
- UGT2B7 protein results in increased glucuronidation of the compound (PMID 15231852)

Effects on cell and tissue processes:
- AICA ribonucleotide inhibits the reaction [[the compound co-treated with Iron] results in increased apoptotic process], in Hep G2 Cells (PMID 27916511)
- [the compound co-treated with Iron] results in increased apoptotic process, in Hep G2 Cells (PMID 27916511)
- Drugs, Chinese Herbal inhibits the reaction [[the compound co-treated with Iron] results in increased apoptotic process], in Hep G2 Cells (PMID 27916511)
- Plant Extracts inhibits the reaction [[the compound co-treated with Iron] results in increased apoptotic process], in Hep G2 Cells (PMID 27916511)
- the compound affects arachidonic acid metabolic process, in Blood Platelets (PMID 35288162)
- [the compound affects arachidonic acid metabolic process] which results in increased abundance of 12-Hydroxy-5,8,10,14-eicosatetraenoic Acid, in Blood Platelets (PMID 35288162)
- [the compound affects arachidonic acid metabolic process] which results in increased abundance of Thromboxane B2, in Blood Platelets (PMID 35288162)
- baicalein inhibits the reaction [[the compound affects arachidonic acid metabolic process] which results in increased abundance of 12-Hydroxy-5,8,10,14-eicosatetraenoic Acid], in Blood Platelets (PMID 35288162)
- [Carbonyl Cyanide p-Trifluoromethoxyphenylhydrazone results in increased arachidonic acid metabolic process] which results in increased abundance of the compound, in HCT116 Cells (PMID 30258081)
- Resveratrol inhibits the reaction [[the compound affects arachidonic acid metabolic process] which results in increased abundance of Thromboxane B2], in Blood Platelets (PMID 35288162)
- [Ribavirin affects arachidonic acid metabolic process] which results in decreased abundance of the compound, in Lung, Cell Line, Tumor (PMID 36529159)
- [shuanghuang shengbai affects arachidonic acid metabolic process] which affects the abundance of the compound, in Lung, Cell Line, Tumor, Serum (PMID 36933457)
- [Uranium affects arachidonic acid metabolic process] which results in increased abundance of the compound, in Kidney Tubules, Proximal, Epithelial Cells, Cell Line (PMID 35525329)
- the compound results in increased calcium ion import across plasma membrane, in Blood Platelets, Cells, Cultured (PMID 2125206)
- alpha-Tocopherol inhibits the reaction [the compound promotes the reaction [Aminolevulinic Acid analog results in increased cell death]], in Lung, Cell Line, Tumor (PMID 15803209)
- [the compound co-treated with Iron] results in increased cell death, in Hep G2 Cells (PMID 27916511)
- the compound promotes the reaction [Aminolevulinic Acid analog results in increased cell death], in Lung, Cell Line, Tumor (PMID 15803209)
- the compound promotes the reaction [Aminolevulinic Acid analog results in increased cell death], in Neuroglia, Cell Line, Tumor (PMID 15803209)
- the compound promotes the reaction [Diclofenac results in increased cell death], in Cell Line, Tumor (PMID 15492235)
- Chlorogenic Acid inhibits the reaction [[the compound co-treated with Iron] results in increased cell death], in Hep G2 Cells (PMID 27916511)
- dorsomorphin inhibits the reaction [Drugs, Chinese Herbal inhibits the reaction [[the compound co-treated with Iron] results in increased cell death]], in Hep G2 Cells (PMID 27916511)
- dorsomorphin inhibits the reaction [Plant Extracts inhibits the reaction [[the compound co-treated with Iron] results in increased cell death]], in Hep G2 Cells (PMID 27916511)
- Drugs, Chinese Herbal inhibits the reaction [[the compound co-treated with Iron] results in increased cell death], in Hep G2 Cells (PMID 27916511)
- Masoprocol promotes the reaction [the compound promotes the reaction [Diclofenac results in increased cell death]], in Cell Line, Tumor (PMID 15492235)
- Plant Extracts inhibits the reaction [[the compound co-treated with Iron] results in increased cell death], in Hep G2 Cells (PMID 27916511)
- [the compound co-treated with Iron] results in decreased cell population proliferation, in Hep G2 Cells (PMID 27916511)
- the compound results in increased cell population proliferation, in Cell Line, Tumor (PMID 15492235)
- Drugs, Chinese Herbal inhibits the reaction [[the compound co-treated with Iron] results in decreased cell population proliferation], in Hep G2 Cells (PMID 27916511)
- Plant Extracts inhibits the reaction [[the compound co-treated with Iron] results in decreased cell population proliferation], in Hep G2 Cells (PMID 27916511)
- the compound promotes the reaction [APP protein modified form results in decreased cellular metabolic process], in Neurons, Cell Line, Tumor (PMID 28721267)
- [ferric nitrilotriacetate co-treated with the compound] promotes the reaction [CYP2E1 protein results in increased detection of oxidative stress], in Hep G2 Cells (PMID 21352821)
- [the compound results in increased expression of SELP protein] which results in increased exocytosis, in Blood Platelets (PMID 23249183)
- Quercetin inhibits the reaction [[the compound results in increased expression of SELP protein] which results in increased exocytosis], in Blood Platelets (PMID 23249183)
- [the compound co-treated with Iron] results in decreased glutathione biosynthetic process, in Hep G2 Cells (PMID 27916511)
- Drugs, Chinese Herbal inhibits the reaction [[the compound co-treated with Iron] results in decreased glutathione biosynthetic process], in Hep G2 Cells (PMID 27916511)
- Plant Extracts inhibits the reaction [[the compound co-treated with Iron] results in decreased glutathione biosynthetic process], in Hep G2 Cells (PMID 27916511)
- [the compound co-treated with Iron] results in increased glutathione metabolic process, in Hep G2 Cells (PMID 30626086)
- [[the compound co-treated with Iron] results in increased glutathione metabolic process] which results in decreased abundance of Glutathione, in Hep G2 Cells (PMID 30626086)
- caffeic acid inhibits the reaction [[the compound co-treated with Iron] results in increased glutathione metabolic process], in Hep G2 Cells (PMID 30626086)
- caffeic acid inhibits the reaction [[[the compound co-treated with Iron] results in increased glutathione metabolic process] which results in decreased abundance of Glutathione], in Hep G2 Cells (PMID 30626086)
- Catechin inhibits the reaction [[the compound co-treated with Iron] results in increased glutathione metabolic process], in Hep G2 Cells (PMID 30626086)
- Catechin inhibits the reaction [[[the compound co-treated with Iron] results in increased glutathione metabolic process] which results in decreased abundance of Glutathione], in Hep G2 Cells (PMID 30626086)
- Chlorogenic Acid inhibits the reaction [[the compound co-treated with Iron] results in increased glutathione metabolic process], in Hep G2 Cells (PMID 30626086)
- Chlorogenic Acid inhibits the reaction [[[the compound co-treated with Iron] results in increased glutathione metabolic process] which results in decreased abundance of Glutathione], in Hep G2 Cells (PMID 30626086)
- p-coumaric acid inhibits the reaction [[the compound co-treated with Iron] results in increased glutathione metabolic process], in Hep G2 Cells (PMID 30626086)
- p-coumaric acid inhibits the reaction [[[the compound co-treated with Iron] results in increased glutathione metabolic process] which results in decreased abundance of Glutathione], in Hep G2 Cells (PMID 30626086)
- Plant Extracts inhibits the reaction [[the compound co-treated with Iron] results in increased glutathione metabolic process], in Hep G2 Cells (PMID 30626086)
- Plant Extracts inhibits the reaction [[[the compound co-treated with Iron] results in increased glutathione metabolic process] which results in decreased abundance of Glutathione], in Hep G2 Cells (PMID 30626086)
- allyl sulfide inhibits the reaction [the compound promotes the reaction [[CYP2E1 protein affects hydrogen peroxide metabolic process] which results in increased abundance of Hydrogen Peroxide]], in Hep G2 Cells, Intracellular Space (PMID 22486562)
- the compound affects hydrogen peroxide metabolic process, in Hep G2 Cells (PMID 22486562)
- [the compound affects hydrogen peroxide metabolic process] which results in increased abundance of Hydrogen Peroxide, in Hep G2 Cells, Extracellular Space (PMID 22486562)
- the compound promotes the reaction [[CYP2E1 protein affects hydrogen peroxide metabolic process] which results in increased abundance of Hydrogen Peroxide], in Hep G2 Cells, Intracellular Space (PMID 22486562)
- CYP2E1 protein promotes the reaction [[the compound affects hydrogen peroxide metabolic process] which results in increased abundance of Hydrogen Peroxide], in Hep G2 Cells, Extracellular Space (PMID 22486562)
- Vitamin E inhibits the reaction [the compound promotes the reaction [[CYP2E1 protein affects hydrogen peroxide metabolic process] which results in increased abundance of Hydrogen Peroxide]], in Hep G2 Cells, Intracellular Space (PMID 22486562)
- [Fluorocarbons affects lipid metabolic process] which affects the abundance of the compound, in Plasma (PMID 36821578)
- the compound results in increased magnesium ion transport, in Blood Platelets, Cells, Cultured (PMID 2125206)
- Nickel inhibits the reaction [the compound results in increased magnesium ion transport], in Blood Platelets, Cells, Cultured (PMID 2125206)
- the compound results in increased manganese ion transmembrane transport, in Blood Platelets, Cells, Cultured (PMID 2125206)
- alpha-Tocopherol inhibits the reaction [[Aminolevulinic Acid analog co-treated with the compound] results in increased membrane lipid catabolic process], in Lung, Cell Line, Tumor (PMID 15803209)
- alpha-Tocopherol inhibits the reaction [[Aminolevulinic Acid analog co-treated with the compound] results in increased membrane lipid catabolic process], in Colon, Cell Line, Tumor (PMID 15803209)
- alpha-Tocopherol inhibits the reaction [the compound promotes the reaction [Aminolevulinic Acid analog results in increased membrane lipid catabolic process]], in Colon, Cell Line, Tumor (PMID 15803209)
- alpha-Tocopherol inhibits the reaction [the compound promotes the reaction [Aminolevulinic Acid analog results in increased membrane lipid catabolic process]], in Neuroglia, Cell Line, Tumor (PMID 15803209)
- [Aminolevulinic Acid analog co-treated with the compound] results in increased membrane lipid catabolic process, in Colon, Cell Line, Tumor (PMID 15803209)
- [Aminolevulinic Acid analog co-treated with the compound] results in increased membrane lipid catabolic process, in Lung, Cell Line, Tumor (PMID 15803209)
- the compound promotes the reaction [Aminolevulinic Acid analog results in increased membrane lipid catabolic process], in Colon, Cell Line, Tumor (PMID 15803209)
- the compound promotes the reaction [Aminolevulinic Acid analog results in increased membrane lipid catabolic process], in Neuroglia, Cell Line, Tumor (PMID 15803209)
- [the compound co-treated with Iron] results in increased negative regulation of cell population proliferation, in Hep G2 Cells (PMID 30626086)
- the compound results in increased negative regulation of cell population proliferation, in HCT116 Cells (PMID 30258081)
- caffeic acid inhibits the reaction [[the compound co-treated with Iron] results in increased negative regulation of cell population proliferation], in Hep G2 Cells (PMID 30626086)
- Catechin inhibits the reaction [[the compound co-treated with Iron] results in increased negative regulation of cell population proliferation], in Hep G2 Cells (PMID 30626086)
- Chlorogenic Acid inhibits the reaction [[the compound co-treated with Iron] results in increased negative regulation of cell population proliferation], in Hep G2 Cells (PMID 30626086)
- p-coumaric acid inhibits the reaction [[the compound co-treated with Iron] results in increased negative regulation of cell population proliferation], in Hep G2 Cells (PMID 30626086)
- Plant Extracts inhibits the reaction [[the compound co-treated with Iron] results in increased negative regulation of cell population proliferation], in Hep G2 Cells (PMID 30626086)
- TP53 gene mutant form promotes the reaction [the compound results in increased negative regulation of cell population proliferation], in HCT116 Cells (PMID 30258081)
- 3',4'-dihydroxyflavonol inhibits the reaction [the compound results in increased platelet aggregation], in Blood Platelets (PMID 23249183)
- the compound results in increased platelet aggregation, in Blood Platelets (PMID 21732671, 23249183)
- the compound results in increased platelet aggregation, in Plasma (PMID 16307468)
- asoxime chloride inhibits the reaction [the compound results in increased platelet aggregation], in Plasma (PMID 16307468)
- HLo 7 inhibits the reaction [the compound results in increased platelet aggregation], in Plasma (PMID 16307468)
- mangiferin analog inhibits the reaction [the compound results in increased platelet aggregation], in Blood Platelets (PMID 21732671)
- mangiferin heptasulfate inhibits the reaction [the compound results in increased platelet aggregation], in Blood Platelets (PMID 21732671)
- Obidoxime Chloride inhibits the reaction [the compound results in increased platelet aggregation], in Plasma (PMID 16307468)
- persulfated 3,6-(O-glucopyranosyl)xanthone inhibits the reaction [the compound results in increased platelet aggregation], in Blood Platelets (PMID 21732671)
- Quercetin inhibits the reaction [the compound results in increased platelet aggregation], in Blood Platelets (PMID 23249183)
- the compound results in increased positive regulation of phosphatidylserine exposure on apoptotic cell surface, in HCT116 Cells (PMID 30258081)
- TP53 gene mutant form promotes the reaction [the compound results in increased positive regulation of phosphatidylserine exposure on apoptotic cell surface], in HCT116 Cells (PMID 30258081)
- 4-toluenesulfonyl fluoride inhibits the reaction [[[Guanosine 5'-O-(3-Thiotriphosphate) co-treated with Tetradecanoylphorbol Acetate] results in increased positive regulation of phospholipase A2 activity] which results in increased abundance of the compound], in Blood Platelets (PMID 8928743)
- Aristolochic Acids inhibits the reaction [[[Guanosine 5'-O-(3-Thiotriphosphate) co-treated with Tetradecanoylphorbol Acetate] results in increased positive regulation of phospholipase A2 activity] which results in increased abundance of the compound], in Blood Platelets (PMID 8928743)
- Ethanol promotes the reaction [[[Guanosine 5'-O-(3-Thiotriphosphate) co-treated with Tetradecanoylphorbol Acetate] results in increased positive regulation of phospholipase A2 activity] which results in increased abundance of the compound], in Blood Platelets (PMID 8928743)
- [[Guanosine 5'-O-(3-Thiotriphosphate) co-treated with Tetradecanoylphorbol Acetate] results in increased positive regulation of phospholipase A2 activity] which results in increased abundance of the compound, in Blood Platelets (PMID 8928743)
- [Guanosine 5'-O-(3-Thiotriphosphate) results in increased positive regulation of phospholipase A2 activity] which results in increased abundance of the compound, in Blood Platelets (PMID 8928743)
- Masoprocol inhibits the reaction [[[Guanosine 5'-O-(3-Thiotriphosphate) co-treated with Tetradecanoylphorbol Acetate] results in increased positive regulation of phospholipase A2 activity] which results in increased abundance of the compound], in Blood Platelets (PMID 8928743)
- Quercetin inhibits the reaction [[[Guanosine 5'-O-(3-Thiotriphosphate) co-treated with Tetradecanoylphorbol Acetate] results in increased positive regulation of phospholipase A2 activity] which results in increased abundance of the compound], in Blood Platelets (PMID 8928743)
- Quinacrine inhibits the reaction [[[Guanosine 5'-O-(3-Thiotriphosphate) co-treated with Tetradecanoylphorbol Acetate] results in increased positive regulation of phospholipase A2 activity] which results in increased abundance of the compound], in Blood Platelets (PMID 8928743)
- Tetradecanoylphorbol Acetate promotes the reaction [[Guanosine 5'-O-(3-Thiotriphosphate) results in increased positive regulation of phospholipase A2 activity] which results in increased abundance of the compound], in Blood Platelets (PMID 8928743)
- the compound results in increased positive regulation of platelet aggregation, in Plasma (PMID 30239061)
- Viper Venoms inhibits the reaction [the compound results in increased positive regulation of platelet aggregation], in Plasma (PMID 30239061)
- [the compound co-treated with Iron] results in increased positive regulation of reactive oxygen species biosynthetic process, in Hep G2 Cells (PMID 30626086)
- caffeic acid inhibits the reaction [[the compound co-treated with Iron] results in increased positive regulation of reactive oxygen species biosynthetic process], in Hep G2 Cells (PMID 30626086)
- Catechin inhibits the reaction [[the compound co-treated with Iron] results in increased positive regulation of reactive oxygen species biosynthetic process], in Hep G2 Cells (PMID 30626086)
- Chlorogenic Acid inhibits the reaction [[the compound co-treated with Iron] results in increased positive regulation of reactive oxygen species biosynthetic process], in Hep G2 Cells (PMID 30626086)
- p-coumaric acid inhibits the reaction [[the compound co-treated with Iron] results in increased positive regulation of reactive oxygen species biosynthetic process], in Hep G2 Cells (PMID 30626086)
- Plant Extracts inhibits the reaction [[the compound co-treated with Iron] results in increased positive regulation of reactive oxygen species biosynthetic process], in Hep G2 Cells (PMID 30626086)
- the compound results in increased positive regulation of release of cytochrome c from mitochondria, in HCT116 Cells (PMID 30258081)
- TP53 gene mutant form promotes the reaction [the compound results in increased positive regulation of release of cytochrome c from mitochondria], in HCT116 Cells (PMID 30258081)
- the compound results in increased positive regulation of release of sequestered calcium ion into cytosol, in Blood Platelets, Cells, Cultured (PMID 2125206)
- Aspirin inhibits the reaction [the compound results in increased positive regulation of release of sequestered calcium ion into cytosol], in Blood Platelets, Cells, Cultured (PMID 2125206)
- the compound results in increased positive regulation of secretion, in Blood Platelets (PMID 8928743)
- [the compound co-treated with Iron] results in increased reactive oxygen species biosynthetic process, in Hep G2 Cells (PMID 27916511)
- Drugs, Chinese Herbal inhibits the reaction [[the compound co-treated with Iron] results in increased reactive oxygen species biosynthetic process], in Hep G2 Cells (PMID 27916511)
- Plant Extracts inhibits the reaction [[the compound co-treated with Iron] results in increased reactive oxygen species biosynthetic process], in Hep G2 Cells (PMID 27916511)
- [Zoledronic Acid affects regulation of cellular metabolic process] which results in increased abundance of the compound, in Kidney Tubules, Proximal, Epithelial Cells, Cell Line (PMID 28871336)
- AICA ribonucleotide inhibits the reaction [[the compound co-treated with Iron] affects regulation of mitochondrial membrane potential], in Hep G2 Cells (PMID 27916511)
- [the compound co-treated with Iron] affects regulation of mitochondrial membrane potential, in Hep G2 Cells (PMID 27916511)
- Chlorogenic Acid inhibits the reaction [[the compound co-treated with Iron] affects regulation of mitochondrial membrane potential], in Hep G2 Cells (PMID 27916511)
- dorsomorphin inhibits the reaction [Drugs, Chinese Herbal inhibits the reaction [[the compound co-treated with Iron] affects regulation of mitochondrial membrane potential]], in Hep G2 Cells (PMID 27916511)
- dorsomorphin inhibits the reaction [Plant Extracts inhibits the reaction [[the compound co-treated with Iron] affects regulation of mitochondrial membrane potential]], in Hep G2 Cells (PMID 27916511)
- Drugs, Chinese Herbal inhibits the reaction [[the compound co-treated with Iron] affects regulation of mitochondrial membrane potential], in Hep G2 Cells (PMID 27916511)
- Plant Extracts inhibits the reaction [[the compound co-treated with Iron] affects regulation of mitochondrial membrane potential], in Hep G2 Cells (PMID 27916511)
- Adiponectin inhibits the reaction [the compound results in increased response to oxidative stress], in Blood Platelets (PMID 20832062)
- the compound results in increased response to oxidative stress, in Blood Platelets (PMID 20832062)
- allyl sulfide inhibits the reaction [the compound promotes the reaction [[CYP2E1 protein affects superoxide anion generation] which results in increased abundance of Superoxides]], in Hep G2 Cells, Intracellular Space (PMID 22486562)
- the compound promotes the reaction [[CYP2E1 protein affects superoxide anion generation] which results in increased abundance of Superoxides], in Hep G2 Cells, Intracellular Space (PMID 22486562)
- Vitamin E inhibits the reaction [the compound promotes the reaction [[CYP2E1 protein affects superoxide anion generation] which results in increased abundance of Superoxides]], in Hep G2 Cells, Intracellular Space (PMID 22486562)
- [Diclofenac affects unsaturated fatty acid biosynthetic process] which results in increased abundance of the compound, in HEK293 Cells (PMID 32220568)
- thymoquinone inhibits the reaction [[Diclofenac affects unsaturated fatty acid biosynthetic process] which results in increased abundance of the compound], in HEK293 Cells (PMID 32220568)
- [Tunicamycin affects unsaturated fatty acid biosynthetic process] which results in decreased abundance of the compound, in Hepatocytes, Cell Line (PMID 29027487)
- ursodoxicoltaurine inhibits the reaction [[Tunicamycin affects unsaturated fatty acid biosynthetic process] which results in decreased abundance of the compound], in Hepatocytes, Cell Line (PMID 29027487)
- the compound results in increased vasodilation, in Cardiovascular System (PMID 10824632)
- Aspirin inhibits the reaction [the compound results in increased vasodilation], in Cardiovascular System (PMID 10824632)

Compound: Arachidonic Acid (MeSH D016718)
